Automatic matches of the figure's words to Homo sapiens gene names (unchecked): FADD, BID, BAX, XIAP, BAD

Caption: Overview of apoptosis pathways. Apoptosis can be induced by extracellular (extrinsic) or intracellular (intrinsic) stimuli. The extrinsic pathway is initiated via stimulation of DRs, e.g. CD95 or TRAIL-R, on the cell surface. Stimulation of CD95 results in the recruitment of different proteins including FADD, procaspase-8, procaspase-10 and c-FLIP proteins which form the death-inducing signaling complex (DISC). Procaspase-8 is activated at the DISC which is regulated by c-FLIP proteins. Active caspase-8 cleaves and activates effector caspase-3 and −7 and/or the Bcl-2 protein Bid. The truncated form of Bid (tBid) translocates to the mitochondria, triggering outer membrane permeabilization (MOMP) and the release of cytochrome c, as well as other pro-apoptotic proteins into the cytosol. Cytochrome c is involved in the formation of the apoptosome and procaspase-9 activation. Procaspase-9 also activates procaspase-3 and −7 resulting in massive caspase-3 activity and cell death. In CD95 signaling two different cell types are distinguished. Type I cells efficiently activate caspase-8 and subsequently effector caspases without requiring amplification through tBid-mediated MOMP. Type II cells, however, form less DISC and therefore rely on Bid cleavage and the intrinsic amplification loop. Additionally, CD95 can initiate non-apoptotic pathways, such as NF-κB or MAPK and cell survival. The intrinsic pathway is activated by various intracellular stimuli, such as DNA damage or growth factor withdrawal resulting in MOMP and subsequent effector caspase activation. Apoptosis is tightly controlled at the mitochondria by the Bcl-2 family of proteins.
Paper: Mathematical modeling of apoptosis. Kolja Schleich, et al. Cell Commun Signal. 2013;11:44-44. PMC3699383, F1
Pathway figure: Apoptosis pathways
